Bucladesine
Xenopus laevis, Comparative Toxicogenomics Database, MeSH D003994

Bucladesine results in increased expression of mRNA:
- NKX2-1, PAX8, SLC5A5 (PMID 16837620)
